A KEGG ortholog group

## Functional classification
* KEGG Orthology (KO) > Brite Hierarchies > Protein families: genetic information processing > Transcription machinery
* Transcription machinery > Prokaryotic type > Bacterial type > RNA polymerase > Sigma factors

The ortholog described above: RNA polymerase sigma-70 factor, ECF subfamily
KEGG ortholog K03088
Symbol: rpoE

## Genes in model organisms
* Escherichia coli K-12 MG1655: rpoE
* Bacillus subtilis subsp. subtilis 168: sigW, sigM, ylaC, sigX, sigZ, sigV, sigY
* Mycobacterium tuberculosis H37Rv: sigG, sigK, sigL, sigI, sigE, sigC, sigH, sigJ, sigD, sigM
* Pseudomonas aeruginosa PAO1: algU, PA1351, sigX, PA2093, PA2896, PA3285
* Synechocystis sp. PCC 6803: sll0687, rpoE

## Cross-references
* COG: COG1595
* GO: 0016987
